The Prokaryotic 2 TMS domain Protein (Pr2TM) Family (TC 9.B.304)
============================================================

Transporter Classification Database family. Class 9: Incompletely Characterized Transport Systems; subclass 9.B: Putative transport proteins. 12 transport systems.

9.B.304.1.1  Uncharacterized protein of 459 aas and 12 TMSs in a 4 + 4 + 4 arrangement.
Example: UP of Lokiarchaeum sp. GC14_75
Protein: KKK43568 - KKK43568.1 hypothetical protein Lokiarch_25920 - Lokiarchaeum sp. GC14_75 - 12 TMS

9.B.304.1.2  Uncharacterized protein of 90 aas and 2 TMSs.
Example: UP of Gimesia maris
Protein: WP_002647743.1 - hypothetical protein - Gimesia maris - 2 TMS

9.B.304.1.3  Uncharacterized protein of 101 aas and 2 TMSs.
Example: UP of Phenylobacterium sp. Root700
Protein: WP_056735702.1 - hypothetical protein - Phenylobacterium sp. Root700 - 2 TMS

9.B.304.1.4  Histidine sensor kinase of 514 aas and 8 TMSs with 4 TMSs at the N-terminus and 4 TMSs at the C-terminus. The central hydrophilic domain is the sensor kinase, and the C-terminal consists of two 2TMS domains in close proximity to each other. The N-terminal 4 TMSs do not appear to belong to the 2TMS family.
Example: Sensor kinase of Galbibacter marinus
Protein: WP_008991974.1 - histidine kinase - Galbibacter marinus - 8 TMS

9.B.304.1.5  Uncharacterized protein of 168 aas and 4 TMSs.
Example: UP of Lokiarchaeum sp. GC14_75
Protein: KKK43635.1 - hypothetical protein Lokiarch_25570 - Lokiarchaeum sp. GC14_75 - 4 TMS

9.B.304.1.6  DUF1707 domain-containing proteinof 148 aas and 2 TMSs.
Example: DUF1707 protein of Mycolicibacter heraklionensis
Protein: WP_065152054.1 - DUF1707 domain-containing protein - Mycolicibacter heraklionensis - 2 TMS

9.B.304.1.7  Uncharacterized protein of 163 aas and 4 TMSs in a 2 + 2 TMS arrangement.
Example: UP of Methyloceanibacter marginalis
Protein: ODS03694.1 - hypothetical protein AUC71_08260 - Methyloceanibacter marginalis - 4 TMS

9.B.304.1.8  Histidine sensor kinase of 440 aas with 6 TMSs, 4 N-terminal (residues 1 - 140) and 2 C-terminal (residues 370 - 420). The last two TMSs are homologous to 2 of the 4 C-terminal TMSs in 9.B.304.1.4.
Example: Sensor kinase of Maribacter sp.
Protein: A4AQD5 - Histidine kinase - Maribacter sp. (strain HTCC2170 / KCCM 42371) - 6 TMS

9.B.304.1.9  Putative two-component system sensor protein, no kinase, of 450 aas with 6 TMSs in a 4 (N-terminal, residues 1 - 140) + 2 (C-terminal, resdiues 370 - 420).
Example: Sensor of Polaribacter irgensii
Protein: A4C1R6 - Putative two-component system sensor protein, no kinase domain - Polaribacter irgensii 23-P - 6 TMS

9.B.304.1.10  Two component sensor histidine kinase of 349 aas and 4 N-terminal TMSs, residues 1 - 140.
Example: Kinase of Psychroflexus gondwanensis
Protein: N1WMV9 - Two-component sensor histidine kinase - Psychroflexus gondwanensis ACAM 44 - 5 TMS

9.B.304.1.11  Histidine sensor kinase (HSK) of 347 aas and 4 N-terminal TMSs, residues 1 - 140.
Example: HSK of Psychroflexus gondwanensis
Protein: A6LA60 - Putative two-component system sensor protein histidine kinase - Parabacteroides distasonis (strain ATCC 8503 / DSM 20701 / CIP 104284 / JCM 5825 / NCTC 11152) - 3 TMS

9.B.304.1.12  Histidine sensor kinase of 406 aas with 5 or 6 N-terminal TMSs between residues 1 and 200.
Example: HSK of Bacteroides massiliensis
Protein: U6RK43 - Signal transduction histidine kinase internal region domain-containing protein - Phocaeicola massiliensis B84634 = Timone 84634 = DSM 17679 = JCM 13223 - 6 TMS